Esp34 (MGI:MGI:5141875)
Organism: Mus musculus
Type: Gene Ontology causal activity model

Annotated activities:
- Esp34 has no recorded biological process [GO_REF:0000015]
- Esp34 has pheromone activity [PMID 17935991]
Other statements:
- Esp34 (located in extracellular region) [PMID 17935991]